Relations of Homo sapiens GORASP1 in PhosphoSitePlus, through Pathway Commons

GORASP1 has its phosphorylation controlled by MAPK9 [PMID 25948586, 27251275]; PLK1 [PMID 22523075].
GORASP1 has its state changed by PLK1 [PMID 11447294, 12839990, 15678101, 20937827, 22523075].